Mur regulon
Bradyrhizobium japonicum USDA 110, RegPrecise 3

Biological process: Manganese homeostasis
Effector: Iron ion, (Fe2+)
Regulator family: FUR
Regulator locus tag: bll0797
Regulog: Mur - Rhizobiales
Regulator type: Transcription factor
Regulation mode: repressor
Size: 3 genes in 3 operons
Method: comparative genomics reconstruction; positions are relative to the first gene's start codon

Regulated operons:
Operon blr0095
  Site: ATTGCGAATTAATCGCAAT at -149 (score 5.3)
  blr0095: Possible outer membrane protein
Operon mntH
  Site: GTTGCAAATGAGTTGCAAT at -46 (score 5.8)
  mntH (bll5044): Manganese transport protein MntH
Operon irr1
  Site: GTTGCGAGAAACTTGCATC at -79 (score 4.3)
  irr1 (bll0768): Iron-responsive regulator Irr paralog
